RPL39P32 (Homo sapiens): relations recorded in Comparative Toxicogenomics Database

RPL39P32 is affected by chloropicrin [PMID 26352163].